# FIG4
Organism: Homo sapiens
Identifier: Q92562
Protein name: Polyphosphoinositide phosphatase

Regulation collected from pathway and interaction resources:
VAC14 (Protein VAC14 homolog) activates FIG4 [HINT, HuRI, IntAct, Lit-BM-17, SIGNOR; PMID 19037259, 33961781, 32296183, 26186194, 20630877]
AR (Androgen receptor) regulates transcription of FIG4 [HTRIdb; PMID 20610535]
Binding partners, no direction known: PIKFYVE [BioGRID, HINT; PMID 32583743, 33961781, 35271311]

Intercellular roles and location: intracellular, transmembrane